Organism: Homo sapiens
Modification: phosphorylation

Substrates and sites (the sources may list a subunit or partner of the modifying enzyme):
1. GNB1: His266 [PhosphoSite]
2. KCNN4: His358 [PhosphoSite, SIGNOR; PMID 17157250, 18796614]
3. [this protein]: Ser44 [HPRD, KEA, PhosphoSite, SIGNOR, phosphoELM; PMID 8245015]; His118 [HPRD, KEA, PhosphoSite, SIGNOR; PMID 1851158, 8132589]; Ser159 [HPRD, KEA; PMID 8245015]; His233 [KEA; PMID 1851158]

Enzyme: NME2
Protein name: Nucleoside diphosphate kinase B